Type: protein
Organism: Homo sapiens

Curated causal relations that act on it:
1. NCOA1 (Nuclear receptor coactivator 1) up-regulates the activity of [this protein] by binding.
  Evidence (PMID 16606617; Homo sapiens, HeLa cell): We also show that [this protein] associates specifically with SRC-1 and cooperates synergistically in the transcriptional activation.Therefore, both the ability to bind SRC-1 and the autonomous activation of [this protein] are required for its coactivator function. Further data indicated that the transactivation domain (AD; amino acids 300–655) of [this protein], newly defined in this study, interacts with the C-terminal AD2 (amino acids 1217–1441) of SRC-1, suggesting that one AD cooperates with the other AD in transcriptional activation by RAR.

Regulated entity: ASXL1
Identifier: Q8IXJ9
Protein name: Polycomb group protein ASXL1